The Chloroplast Outer Envelope Porin 40 (OEP40) Family (TC 1.B.96)
============================================================

Transporter Classification Database family. Class 1: Channels/Pores; subclass 1.B: β-Barrel Porins.

The Chloroplast Outer Envelope Porin 40 (OEP40) Family OEP40 (Chloroplast 40 kDa outer membrane envelope protein) is a regulated glucose-permeable β-barrel solute channel in the chloroplast outer envelope membrane (Harsman et al. 2016). It is a a highly specific, regulated solute channel in the outer envelope of chloroplasts. Loss of OEP40 function in Arabidopsis thaliana results in early flowering under cold temperature. The reconstituted recombinant OEP40 protein forms a high conductance β-barrel ion channel with subconductant states in planar lipid bilayers. The OEP40 channel is slightly cation-selective PK+/PCl- ≈ 4:1 and rectifying (i⃗/i⃖ ≅ 2) with a slope conductance of Ḡmax ≅ 690 picosiemens. The OEP40 channel has a restriction zone diameter of ≅1.4 nm and is permeable for glucose, glucose 1-phosphate and glucose 6-phosphate, but not for maltose. Moreover, channel properties are regulated by trehalose 6-phosphate, which cannot permeate. Thus, OEP40 is a "glucose-gate" in the outer envelope membrane of chloroplasts, facilitating selective metabolite exchange between chloroplasts and the surrounding cytoplasm of the cell (Harsman et al. 2016).These porins and many others in eukaryotes have been reviewed and analyzed by Roumia et al. 2020.